Thiamine diphosphate biosynthesis in Streptococcus pneumoniae serotype 4 (strain ATCC BAA-334 / TIGR4)

Class: Cofactor biosynthesis

Member: Probable tRNA sulfurtransferase, gene thiI (SP_0881), UniProt Q97RE1, EC 2.8.1.4
  [ThiI sulfur-carrier protein]-S-sulfanyl-L-cysteine + a uridine in tRNA + 2 reduced [2Fe-2S]-[ferredoxin] + ATP + H(+) = [ThiI sulfur-carrier protein]-L-cysteine + a 4-thiouridine in tRNA + 2 oxidized [2Fe-2S]-[ferredoxin] + AMP + diphosphate [RHEA:24176]
  [ThiS sulfur-carrier protein]-C-terminal Gly-Gly-AMP + S-sulfanyl-L-cysteinyl-[cysteine desulfurase] + AH2 = [ThiS sulfur-carrier protein]-C-terminal-Gly-aminoethanethioate + L-cysteinyl-[cysteine desulfurase] + A + AMP + 2 H(+) [RHEA:43340]
  Location: Cytoplasm
  Function: Catalyzes the ATP-dependent transfer of a sulfur to tRNA to produce 4-thiouridine in position 8 of tRNAs, which functions as a near-UV photosensor. Also catalyzes the transfer of sulfur to the sulfur carrier protein ThiS, forming ThiS-thiocarboxylate. This is a step in the synthesis of thiazole, in the thiamine biosynthesis pathway. The sulfur is donated as persulfide by IscS.
  Evidence for the pathway: by sequence model

Sub-pathway: 4-methyl-5-(2-phosphoethyl)-thiazole from 5-(2-hydroxyethyl)-4-methylthiazole
Step 1 of 1: Hydroxyethylthiazole kinase 1, gene thiM1 (SP_0717), UniProt Q97RS6, EC 2.7.1.50
  5-(2-hydroxyethyl)-4-methylthiazole + ATP = 4-methyl-5-(2-phosphooxyethyl)-thiazole + ADP + H(+) [RHEA:24212]
  Cofactors: Mg(2+)
  Evidence for the pathway: by sequence model
Step 1 of 1: Hydroxyethylthiazole kinase 2, gene thiM2 (SP_0724), UniProt Q97RR9, EC 2.7.1.50
  5-(2-hydroxyethyl)-4-methylthiazole + ATP = 4-methyl-5-(2-phosphooxyethyl)-thiazole + ADP + H(+) [RHEA:24212]
  Cofactors: Mg(2+)
  Evidence for the pathway: by sequence model

Sub-pathway: thiamine phosphate from 4-amino-2-methyl-5-diphosphomethylpyrimidine and 4-methyl-5-(2-phosphoethyl)-thiazole
Step 1 of 1: Thiamine-phosphate synthase 1, gene thiE1 (SP_0718), UniProt Q97RS5, EC 2.5.1.3
  2-[(2R,5Z)-2-carboxy-4-methylthiazol-5(2H)-ylidene]ethyl phosphate + 4-amino-2-methyl-5-(diphosphooxymethyl)pyrimidine + 2 H(+) = thiamine phosphate + CO2 + diphosphate [RHEA:47844]
  2-(2-carboxy-4-methylthiazol-5-yl)ethyl phosphate + 4-amino-2-methyl-5-(diphosphooxymethyl)pyrimidine + 2 H(+) = thiamine phosphate + CO2 + diphosphate [RHEA:47848]
  4-methyl-5-(2-phosphooxyethyl)-thiazole + 4-amino-2-methyl-5-(diphosphooxymethyl)pyrimidine + H(+) = thiamine phosphate + diphosphate [RHEA:22328]
  Cofactors: Mg(2+)
  Evidence for the pathway: by sequence model
Step 1 of 1: Thiamine-phosphate synthase 2, gene thiE2 (SP_0725), UniProt P66920, EC 2.5.1.3
  2-[(2R,5Z)-2-carboxy-4-methylthiazol-5(2H)-ylidene]ethyl phosphate + 4-amino-2-methyl-5-(diphosphooxymethyl)pyrimidine + 2 H(+) = thiamine phosphate + CO2 + diphosphate [RHEA:47844]
  2-(2-carboxy-4-methylthiazol-5-yl)ethyl phosphate + 4-amino-2-methyl-5-(diphosphooxymethyl)pyrimidine + 2 H(+) = thiamine phosphate + CO2 + diphosphate [RHEA:47848]
  4-methyl-5-(2-phosphooxyethyl)-thiazole + 4-amino-2-methyl-5-(diphosphooxymethyl)pyrimidine + H(+) = thiamine phosphate + diphosphate [RHEA:22328]
  Cofactors: Mg(2+)
  Function: Condenses 4-methyl-5-(beta-hydroxyethyl)thiazole monophosphate (THZ-P) and 2-methyl-4-amino-5-hydroxymethyl pyrimidine pyrophosphate (HMP-PP) to form thiamine monophosphate (TMP).
  Evidence for the pathway: by sequence model
